A biochemical reaction

## Equation
2'-Hydroxyformononetin + NADPH + H+ <=> (-)-Vestitone + NADP+

## Compounds
  NADPH (C00005, C21H30N7O17P3)
  NADP+ (C00006, C21H29N7O17P3)
  H+ (C00080, H)
  (-)-Vestitone (C00786, C16H14O5)
  2'-Hydroxyformononetin (C02920, C16H12O5)

## Substrate-product pairs
  NADPH / NADP+ (RC00001)
  (-)-Vestitone / 2'-Hydroxyformononetin (RC00805)

## Pathways
  Isoflavonoid biosynthesis (map00943)
  Metabolic pathways (map01100)
  Biosynthesis of secondary metabolites (map01110)

## Modules
  Pterocarpan biosynthesis, daidzein => medicarpin (M00942)

This reaction is vestitone:NADP+ oxidoreductase.
KEGG reaction R06562

## Enzymes
  2'-hydroxyisoflavone reductase (EC 1.3.1.45)

## Orthologs
  2'-hydroxyisoflavone reductase (IFR, K05281)

## Comment
  isoflavone reductase

## Cross-references
  RHEA: 22563
